# NrtR - Corynebacteriaceae

Organism: Corynebacteriaceae
Source: RegPrecise 3
Regulator type: Transcription factor
Regulation mode: repressor
Genomes: Corynebacterium efficiens YS-314 (4 genes); Corynebacterium glutamicum ATCC 13032 (4 genes); Corynebacterium diphtheriae NCTC 13129 (3 genes); Corynebacterium urealyticum DSM 7109 (5 genes)
Most common sites: TTTGAGTCACCGTGACTGTAA, ATAAAGTCACCTTGACCCTAA, TTAGAGTCAAAGTGACTGTAA, TTAAAGTCAGATTGACCCTAA, TTATCGCCCGACAGTCGAAAA, TTAGTGTCAATATGACATTAA

Regulated gene orthologs, most conserved first:
- nadA (Quinolinate synthetase (EC 4.1.99.-)): 4 of 4 genomes (CE1116, cg1216, DIP2257, cur_0073)
- nadC (Quinolinate phosphoribosyltransferase [decarboxylating] (EC 2.4.2.19)): 4 of 4 genomes (CE1115, cg1215, DIP2259, cur_0075)
- nrtR (Nudix-related transcriptional regulator NrtR): 3 of 4 genomes (CE1117, cg1218, cur_0072)
- sufS (Cysteine desulfurase (EC 2.8.1.7)): 3 of 4 genomes (CE1114, cg1214, cur_0076)
- nadB (L-aspartate oxidase (EC 1.4.3.16)): 2 of 4 genomes (DIP2258, cur_0074)

Biological process: NAD biosynthesis
Effector: Adenosine diphosphate ribose
Regulator family: NrtR
